ModelSEED biochemistry: EC 1.17.8

1 reactions.

rxn43624 | unnamed reaction | FADH2 + hydroxysqualene => H2O + FAD + Supraene | EC 1.17.8.1; MetaCyc RXN-17128; Rhea 49088, 49089, 49090, 49091